Selected natural products containing a carbinolamide moiety  (boxed)
Functional Characterization of tlmK Unveiling Unstable  Carbinolamide Intermediates in the Tallysomycin Biosynthetic  Pathway. Liyan Wang, et al. J Biol Chem. 2009 Mar 27;284(13):8256-8264. PMC2659183, F5

Selected natural products containing a carbinolamide moiety (boxed).
